Organism: Rhodospirillum rubrum (strain ATCC 11170 / ATH 1.1.1 / DSM 467 / LMG 4362 / NCIMB 8255 / S1)

Sub-pathway: L-histidine from 5-phospho-alpha-D-ribose 1-diphosphate
Step 1 of 9: ATP phosphoribosyltransferase, gene hisG (Rru_A2772), UniProt Q2RQM6, EC 2.4.2.17
  1-(5-phospho-beta-D-ribosyl)-ATP + diphosphate = 5-phospho-alpha-D-ribose 1-diphosphate + ATP [RHEA:18473]
  Location: Cytoplasm
  Function: Catalyzes the condensation of ATP and 5-phosphoribose 1-diphosphate to form N'-(5'-phosphoribosyl)-ATP (PR-ATP). Has a crucial role in the pathway because the rate of histidine biosynthesis seems to be controlled primarily by regulation of HisG enzymatic activity.
  Evidence for the pathway: by sequence model
Step 1 of 9: ATP phosphoribosyltransferase regulatory subunit, gene hisZ (Rru_A1105), UniProt Q2RVD9
  Location: Cytoplasm
  Function: Required for the first step of histidine biosynthesis. May allow the feedback regulation of ATP phosphoribosyltransferase activity by histidine.
  Evidence for the pathway: by sequence model
Step 2 of 9: Phosphoribosyl-ATP pyrophosphatase, gene hisE (Rru_A3593), UniProt Q2RNA8, EC 3.6.1.31
  1-(5-phospho-beta-D-ribosyl)-ATP + H2O = 1-(5-phospho-beta-D-ribosyl)-5'-AMP + diphosphate + H(+) [RHEA:22828]
  Location: Cytoplasm
  Evidence for the pathway: by sequence model
Step 3 of 9: Phosphoribosyl-AMP cyclohydrolase, gene hisI (Rru_A1612), UniProt Q2RTY3, EC 3.5.4.19
  1-(5-phospho-beta-D-ribosyl)-5'-AMP + H2O = 1-(5-phospho-beta-D-ribosyl)-5-[(5-phospho-beta-D-ribosylamino)methylideneamino]imidazole-4-carboxamide [RHEA:20049]
  Cofactors: Mg(2+), Zn(2+)
  Location: Cytoplasm
  Evidence for the pathway: by sequence model
Step 4 of 9: 1-(5-phosphoribosyl)-5-[(5-phosphoribosylamino)methylideneamino] imidazole-4-carboxamide isomerase, gene hisA (Rru_A3595), UniProt Q2RNA6, EC 5.3.1.16
  1-(5-phospho-beta-D-ribosyl)-5-[(5-phospho-beta-D-ribosylamino)methylideneamino]imidazole-4-carboxamide = 5-[(5-phospho-1-deoxy-D-ribulos-1-ylimino)methylamino]-1-(5-phospho-beta-D-ribosyl)imidazole-4-carboxamide [RHEA:15469]
  Location: Cytoplasm
  Evidence for the pathway: by sequence model
Step 5 of 9: Imidazole glycerol phosphate synthase subunit HisF, gene hisF (Rru_A3594), UniProt Q2RNA7, EC 4.3.2.10
  5-[(5-phospho-1-deoxy-D-ribulos-1-ylimino)methylamino]-1-(5-phospho-beta-D-ribosyl)imidazole-4-carboxamide + L-glutamine = D-erythro-1-(imidazol-4-yl)glycerol 3-phosphate + 5-amino-1-(5-phospho-beta-D-ribosyl)imidazole-4-carboxamide + L-glutamate + H(+) [RHEA:24793]
  Location: Cytoplasm
  Function: IGPS catalyzes the conversion of PRFAR and glutamine to IGP, AICAR and glutamate. The HisF subunit catalyzes the cyclization activity that produces IGP and AICAR from PRFAR using the ammonia provided by the HisH subunit.
  Evidence for the pathway: by sequence model
Step 5 of 9: Imidazole glycerol phosphate synthase subunit HisH, gene hisH (Rru_A3596), UniProt Q2RNA5, EC 4.3.2.10, 3.5.1.2
  5-[(5-phospho-1-deoxy-D-ribulos-1-ylimino)methylamino]-1-(5-phospho-beta-D-ribosyl)imidazole-4-carboxamide + L-glutamine = D-erythro-1-(imidazol-4-yl)glycerol 3-phosphate + 5-amino-1-(5-phospho-beta-D-ribosyl)imidazole-4-carboxamide + L-glutamate + H(+) [RHEA:24793]
  L-glutamine + H2O = L-glutamate + NH4(+) [RHEA:15889]
  Location: Cytoplasm
  Evidence for the pathway: by sequence model
Step 6 of 9: Imidazoleglycerol-phosphate dehydratase, gene hisB (Rru_A3597), UniProt Q2RNA4, EC 4.2.1.19
  D-erythro-1-(imidazol-4-yl)glycerol 3-phosphate = 3-(imidazol-4-yl)-2-oxopropyl phosphate + H2O [RHEA:11040]
  Location: Cytoplasm
  Evidence for the pathway: by sequence model
Step 7 of 9: Histidinol-phosphate aminotransferase, gene hisC (Rru_A3264), UniProt Q2RP86, EC 2.6.1.9
  L-histidinol phosphate + 2-oxoglutarate = 3-(imidazol-4-yl)-2-oxopropyl phosphate + L-glutamate [RHEA:23744]
  Cofactors: pyridoxal 5'-phosphate
  Evidence for the pathway: by sequence model
Step 9 of 9: Histidinol dehydrogenase, gene hisD (Rru_A2771), UniProt Q2RQM7, EC 1.1.1.23
  L-histidinol + 2 NAD(+) + H2O = L-histidine + 2 NADH + 3 H(+) [RHEA:20641]
  Cofactors: Zn(2+)
  Function: Catalyzes the sequential NAD-dependent oxidations of L-histidinol to L-histidinaldehyde and then to L-histidine.
  Evidence for the pathway: by sequence model

Pathway: L-histidine biosynthesis (amino-acid biosynthesis) in Rhodospirillum rubrum (strain ATCC 11170 / ATH 1.1.1 / DSM 467 / LMG 4362 / NCIMB 8255 / S1).
